Curated chemical-gene interactions, Comparative Toxicogenomics Database
Organism: Coturnix japonica

The compound results in increased expression of mRNA:
- CYP1A1, CYP1A5 (PMID 23142756)

Compound: 2,3,3',4,4'-pentachlorobiphenyl (MeSH C067940)
